MNXR183186: reaction in the MetaNetX namespace

Reaction: 6alpha-hydroxycastasterone (MNXM1372035) + Reduced flavoprotein (MNXM728241) + O2 (MNXM735438) = Oxidized flavoprotein (MNXM729105) + castasterone (MNXM736443) + 2 H2O (WATER)
Not balanced or not checked.
Compounds:
- 6alpha-hydroxycastasterone (MNXM1372035; chebi:20760), C28H50O5, charge 0, SMILES CC(C)[C@H](C)[C@@H](O)[C@H](O)[C@@H](C)[C@H]1CC[C@H]2[C@@H]3C[C@H](O)[C@H]4C[C@H](O)[C@H](O)C[C@]4(C)[C@H]3CC[C@]12C
- Reduced flavoprotein (MNXM728241; seedM:cpd12238)
- O2 (MNXM735438; chebi:15379), O2, charge 0, SMILES O=O
- Oxidized flavoprotein (MNXM729105; seedM:cpd12264)
- castasterone (MNXM736443; chebi:23051), C28H48O5, charge 0, SMILES CC(C)[C@H](C)[C@@H](O)[C@H](O)[C@@H](C)[C@H]1CC[C@H]2[C@@H]3CC(=O)[C@H]4C[C@H](O)[C@H](O)C[C@]4(C)[C@H]3CC[C@]12C
- H2O (WATER; mnx:WATER), H2O, charge 0, SMILES [H]O[H]

The same reaction in each source database:
- ModelSEED rxn39809: O2 + Reduced flavoprotein + 6alpha-Hydroxy-castasterone = 2 H2O + Oxidized flavoprotein + Castasterone
